3-Hexaprenyl-4-hydroxybenzoate + Oxygen <=> 3-Hexaprenyl-4,5-dihydroxybenzoate + H2O
KEGG reaction R06865

Equation
3-Hexaprenyl-4-hydroxybenzoate + Oxygen <=> 3-Hexaprenyl-4,5-dihydroxybenzoate + H2O

Compounds
* H2O (C00001, H2O)
* Oxygen (C00007, O2)
* 3-Hexaprenyl-4,5-dihydroxybenzoate (C05200, C37H54O4)
* 3-Hexaprenyl-4-hydroxybenzoate (C13425, C37H54O3)

Substrate-product pairs
* 3-Hexaprenyl-4,5-dihydroxybenzoate / 3-Hexaprenyl-4-hydroxybenzoate (RC00046)

Enzymes
* (EC 1.14.13.-)

Orthologs
* 4-hydroxy-3-polyprenylbenzoate 5-hydroxylase / 2-methoxy-6-polyprenylphenol 4-hydroxylase (COQ6, K06126): human COQ6; budding yeast COQ6; Arabidopsis AT3G24200

References
* Ozeir M et al. Coenzyme Q biosynthesis: Coq6 is required for the C5-hydroxylation reaction and substrate analogs rescue Coq6 deficiency. Chem Biol 18:1134-42 (2011) PMID:21944752
* Meganathan R. Ubiquinone biosynthesis in microorganisms. FEMS Microbiol Lett 203:131-9 (2001) PMID:11583838
